Organism: Escherichia coli K-12 MG1655
Source: EcoCyc 27.1

Reactions in order:
1. β-D-ribopyranose <=> β-D-ribofuranose (EC 5.4.99.62)
   enzyme: D-ribose pyranase, encoded by fucU (b2804); evidence: experimental, PMID 15060078, 15281797, 19524593
   enzyme: D-ribose pyranase, encoded by rbsD (b3748); evidence: experimental, PMID 15060078
2. D-ribofuranose + ATP => D-ribofuranose 5-phosphate + ADP + H+ (EC 2.7.1.15)
   enzyme: ribokinase, encoded by rbsK (b3752); cofactors: K+, Mg2+; activated by phosphate; Km ATP 18 µM, 2'-deoxyribose 1410 µM, D-ribofuranose 279 µM, D-ribofuranose 180 µM, ATP 213 µM; kcat 2'-deoxyribose 26.7 /s, D-ribofuranose 86.4 /s, ATP 130 /s; evidence: experimental, PMID 3011794, 4889152, 11563694, 11786021, 16784868, 6746654, 17585908, 21111048, 19124251. Note: The Km for ribose was measured at different pH values and in the presence and absence of various pentavalent ion activators such as phosphate, arsenate and vanadate [PMID 11563694].  The apparent Kd for potassium is 5 mM [PMID 11786021].

Genes (3): fucU, rbsD, rbsK

Pathway name: ribose phosphorylation

Identifier: RIBOKIN-PWY
Synonyms: ribose catabolism
Pathway class: Sugar Degradation
Linked pathways: D-ribofuranose 5-phosphate -> pentose phosphate pathway (non-oxidative branch) I; β-D-ribopyranose -> ribose ABC transporter; D-ribose 5-phosphate -> pentose phosphate pathway (non-oxidative branch) I
Evidence: experimental
References: PMID 15060078, 4889152

Summary:
D-ribose, which can serve as a total source of carbon and energy for E. coli, enters the cell via a high-affinity ABC transport system and hence in unphosphorylated form. The crystal structure of the periplasmic ribose binding protein of the ribose ABC transporter showed it to bind (and thus presumably to facilitate transport of) β-D-ribopyranose [PMID 1583688]. D-ribose pyranase accelerates the conversion between the pyranose and furanose forms of β-D-ribose. Interconversion of the α- and β-anomers of D-ribofuranose is fast and spontaneous [PMID 15060078]. ribokinase then converts it to D-ribose 5-phosphate, an intermediate of the pentose phosphate pathway, and hence it flows through the pathways of central metabolism to satisfy the cell's need for precursor metabolites, reducing power, and metabolic energy.

Review: Mayer, C. and W. Boos, Hexose/Pentose and Hexitol/Pentitol Metabolism. EcoSal Module 3.4.1
